Equation: an aliphatic alcohol + acetyl-CoA = an acetyl ester + CoA
Left side:
- an aliphatic alcohol [aliphatic alcohol]: CHEBI:2571; formula HOR, charge 0; SMILES *O
- acetyl-CoA [acetyl-CoA(4−)]: CHEBI:57288; formula C23H34N7O17P3S, charge -4; SMILES CC(=O)SCCNC(=O)CCNC(=O)[C@H](O)C(C)(C)COP(=O)([O-])OP(=O)([O-])OC[C@H]1O[C@@H](n2cnc3c(N)ncnc32)[C@H](O)[C@@H]1OP(=O)([O-])[O-]
Right side:
- an acetyl ester [acetate ester]: CHEBI:47622; formula C2H3O2R, charge 0; SMILES *OC(C)=O
- CoA [coenzyme A(4−)]: CHEBI:57287; formula C21H32N7O16P3S, charge -4; SMILES CC(C)(COP(=O)([O-])OP(=O)([O-])OC[C@H]1O[C@@H](n2cnc3c(N)ncnc32)[C@H](O)[C@@H]1OP(=O)([O-])[O-])[C@@H](O)C(=O)NCCC(=O)NCCS
Reaction SMILES (left to right): *O.CC(=O)SCCNC(=O)CCNC(=O)[C@H](O)C(C)(C)COP(=O)([O-])OP(=O)([O-])OC[C@H]1O[C@@H](N2C=NC3=C2N=CN=C3N)[C@H](O)[C@@H]1OP(=O)([O-])[O-]>>*OC(C)=O.CC(C)(COP(=O)([O-])OP(=O)([O-])OC[C@H]1O[C@@H](N2C=NC3=C2N=CN=C3N)[C@H](O)[C@@H]1OP(=O)([O-])[O-])[C@@H](O)C(=O)NCCC(=O)NCCS
Status: approved, chemically balanced.
General form of 10 reaction(s):
- (3Z)-hex-3-en-1-ol + acetyl-CoA = (3Z)-hex-3-en-1-yl acetate + CoA (RHEA:28254)
- ethanol + acetyl-CoA = ethyl acetate + CoA (RHEA:55972)
- (2E)-geraniol + acetyl-CoA = (2E)-geranyl acetate + CoA (RHEA:64624)
- octan-1-ol + acetyl-CoA = octyl acetate + CoA (RHEA:64628)
- butan-1-ol + acetyl-CoA = butyl acetate + CoA (RHEA:64632)
- 3-(methylsulfanyl)propanoyl-CoA + butan-1-ol = butyl 3-(methylsulfanyl)propanoate + CoA (RHEA:64676)
- 3-methylbutan-1-ol + acetyl-CoA = 3-methylbutyl acetate + CoA (RHEA:65236)
- 2-methylbutan-1-ol + acetyl-CoA = 2-methylbutyl acetate + CoA (RHEA:65456)
- hexan-1-ol + acetyl-CoA = hexyl acetate + CoA (RHEA:65460)
- 1-propanol + acetyl-CoA = propyl acetate + CoA (RHEA:65468)

Enzymes curated in Swiss-Prot (4 proteins, 1 organisms):
- Saccharomyces cerevisiae (strain ATCC 204508 / S288c) (Baker's yeast): EHT1 (P38295); ATF1 (P40353; experimental; PMID:28160314, PMID:7764365); ATF2 (P53296; experimental; PMID:10103065); EEB1 (Q02891)

Literature: PMID:7764365

Enzyme classification: EC 2.3.1.84, alcohol O-acetyltransferase
Gene Ontology function: GO:0004026 alcohol O-acetyltransferase activity
Cross-references: MetaCyc ALCOHOL-O-ACETYLTRANSFERASE-RXN; KEGG R00627
Comment: Published in "Ester formation by alcohol acetyltransferase from brewers' yeast." Yoshioka, K. and Hashimoto, N. Agric. Biol. Chem. 45 (1981) 2183–2190.
Rhea entry RHEA:17229.
